MNXR134023: reaction in the MetaNetX namespace

Reaction: succinyl-CoA + D-tryptophan = N-Succinyl-D-tryptophan + CoA
Not balanced or not checked.
Compounds:
- succinyl-CoA (MNXM1104774; chebi:57292), C25H35N7O19P3S, charge -5, SMILES CC(C)(COP(=O)([O-])OP(=O)([O-])OC[C@H]1O[C@@H](N2C=NC3=C2N=CN=C3N)[C@H](O)[C@@H]1OP(=O)([O-])[O-])[C@@H](O)C(=O)NCCC(=O)NCCSC(=O)CCC(=O)[O-]
- D-tryptophan (MNXM1373; chebi:57719), C11H12N2O2, charge 0, SMILES [NH3+][C@H](CC1=CNC2=C1C=CC=C2)C(=O)[O-]
- N-Succinyl-D-tryptophan (MNXM164972; sabiorkM:24644)
- CoA (MNXM727276; chebi:57287), C21H32N7O16P3S, charge -4, SMILES CC(C)(COP(=O)([O-])OP(=O)([O-])OC[C@H]1O[C@@H](N2C=NC3=C2N=CN=C3N)[C@H](O)[C@@H]1OP(=O)([O-])[O-])[C@@H](O)C(=O)NCCC(=O)NCCS
EC numbers: 2.3.1

The same reaction in each source database:
- SABIO-RK 9813: Succinyl-CoA + D-Tryptophan = Coenzyme A + N-Succinyl-D-tryptophan
